# KNOTH_COL-0_48H-INA-TREATMENT_UP

Organism: Arabidopsis thaliana
Source: PlantGSEA

Up-regulated in Col-0 after 48h INA treatment (Table S5 PubmedID:19304930)

Genes (476):
A/N-InvD, AAC3, ABCG19, ABCI17, ABO1, ACA11, ACA2, ACD6, ADR1-L1, ADT4, AGAL1, AGB1, AGP5, ALA1, ALF5, ALIS1, ALP, ANK, ANK1, APK2B, ARCK1, ARD3, ARO4, AT1G01800, AT1G02360,
AT1G03210, AT1G03290, AT1G03370, AT1G03400, AT1G05170, AT1G05350, AT1G08050, AT1G10340, AT1G11330, AT1G13470, AT1G13750, AT1G15430, AT1G15790, AT1G15890, AT1G16260, AT1G16670, AT1G17430, AT1G17610, AT1G18390, AT1G18900, AT1G23140, AT1G23830, AT1G23840, AT1G24140, AT1G25390,
AT1G26380, AT1G26420, AT1G26550, AT1G26690, AT1G34420, AT1G34750, AT1G35210, AT1G35710, AT1G48970, AT1G49050, AT1G49750, AT1G51620, AT1G51790, AT1G54320, AT1G57630, AT1G59960, AT1G64610, AT1G66880, AT1G67330, AT1G67470, AT1G67800, AT1G67850, AT1G69730, AT1G72240, AT1G72900,
AT1G72940, AT1G74300, AT1G74360, AT1G74440, AT1G75510, AT1G76970, AT1G78550, AT2G03510, AT2G16595, AT2G18680, AT2G18690, AT2G19130, AT2G20010, AT2G20420, AT2G23200, AT2G23680, AT2G25510, AT2G26190, AT2G26440, AT2G26600, AT2G27660, AT2G28940, AT2G30550, AT2G31390, AT2G31740,
AT2G31990, AT2G32030, AT2G32160, AT2G39210, AT2G40270, AT2G40600, AT2G41090, AT2G41730, AT2G44380, AT2G44420, AT2G45010, AT3G01830, AT3G04480, AT3G07580, AT3G09020, AT3G09490, AT3G12040, AT3G14840, AT3G15260, AT3G16990, AT3G19010, AT3G20510, AT3G22060, AT3G22240, AT3G25610,
AT3G28450, AT3G28480, AT3G28540, AT3G29075, AT3G45620, AT3G46110, AT3G47250, AT3G47480, AT3G48080, AT3G48640, AT3G50140, AT3G51330, AT3G51440, AT3G51890, AT3G53310, AT3G54150, AT3G56310, AT3G57480, AT3G57700, AT3G59660, AT3G60420, AT3G60470, AT3G62780, AT4G01610, AT4G01700,
AT4G08850, AT4G10500, AT4G10970, AT4G11000, AT4G12010, AT4G12070, AT4G13180, AT4G17720, AT4G18250, AT4G19050, AT4G19880, AT4G22530, AT4G22980, AT4G23470, AT4G23610, AT4G24970, AT4G25030, AT4G25900, AT4G25940, AT4G26060, AT4G26130, AT4G26910, AT4G27270, AT4G28400, AT4G29050,
AT4G30640, AT4G32870, AT4G36150, AT4G38550, AT4G38560, AT4G39670, AT4G39820, AT4G39830, AT5G01850, AT5G03320, AT5G03350, AT5G05190, AT5G05300, AT5G06750, AT5G07360, AT5G07770, AT5G08240, AT5G10760, AT5G11250, AT5G11560, AT5G12890, AT5G12930, AT5G12940, AT5G15870, AT5G17760,
AT5G18470, AT5G18750, AT5G18780, AT5G19930, AT5G20400, AT5G20950, AT5G21090, AT5G22530, AT5G23520, AT5G23850, AT5G24210, AT5G25440, AT5G25930, AT5G26700, AT5G27430, AT5G27830, AT5G36930, AT5G37740, AT5G38210, AT5G39020, AT5G39030, AT5G39670, AT5G42050, AT5G42830, AT5G44290,
AT5G44820, AT5G45000, AT5G45410, AT5G45480, AT5G45500, AT5G45510, AT5G47070, AT5G49760, AT5G52540, AT5G52740, AT5G52750, AT5G52760, AT5G52810, AT5G53110, AT5G54860, AT5G55450, AT5G56260, AT5G56610, AT5G59670, AT5G59680, AT5G60280, AT5G60800, AT5G67340, ATSYTF, B73,
BCS1, BG3, BGL2, BGLU11, BIR1, CAD1, CALS1, CBP60G, CCR3, CCR4, CDPK1, CERK1, CES101, CHI, CML43, CNBT1, CNGC10, CNGC13, CNI1, CNX5, COBL5, CPK4, CPK5, CPK6, CRCK3,
CRK13, CRK14, CRK2, CRK24, CRK3, CRK4, CRK5, CRK7, CRT3, CST, CYB-1, CYP71B23, CYP71B24, CYP71B3, CYP72A8, CYP81D8, CYP81F2, DA1, DAR3, DMR6, DTX1, DUR3, ECS1, ECT5, EDA39,
EDS1, EMB2785, ENGase85A, EXO70B2, EXO70E1, EXO70E2, FH4, FRUCT5, FUT4, GG1, GLP5, GLR1.4, GLR2.7, GONST4, GPX8, GRP3S, GRXS13, GSR 1, GSTU4, GSTZ1, GUS1, HAE, HB1, HIR2, HLECRK,
HO3, HR4, HSF A4A, HSPRO2, ILL3, J2, Kin3, LACS7, LARP6a, LARP6b, LECRKA4.1, LHT7, LPR2, LURP1, LYK5, LYM2, MAP2A, MAPKKK9, MC2, MDHAR, MEK1, MEKK3, MKK2, MKK4, MLO2,
MNS3, MOS7, MPK11, MPK3, MPK4, MSS1, MVP1, MYB51, MYB6, NAC001, NAC036, NAC053, NAC061, NAC090, NAK, NATA1, NDA2, NDB2, NIMIN1, NPR1, NPR3, NPR4, NRPB9B, NUDT5, NUDT6,
P4H2, P4H5, PAD3, PAD4, PAPP2C, PCC1, PDIL1-3, pEARLI4, PFK3, PFK5, PGDH, PGSIP2, PLA2A, PLDGAMMA1, PLDGAMMA3, PLL4, PLL5, PMAT1, PMZ, PNG1, PNP-A, PR5, PRA1.G2, PRB1, PSD1,
PTR3, PUB24, PUM5, PUX2, RABH1c, RDR1, RGLG4, RHF1A, RING1, RK3, RLK, RLK1, RLP19, RLP23, RLP39, RLP41, RLP42, RLP46, RLP54, RPK1, RPS4, RPS5, S6K2, SAG101, SAM1,
SARD1, SDR3, SDR4, SGT1A, SIB1, SNAP33, SNC4, SOBIR1, SOT12, SUFE2, SUMO3, SVL2, SYP121, TAT3, TGA3, TIM17-1, TRP1, TRX2, TRX5, TSA1, UGT71B6, UGT74E2, UGT76B1, UGT87A2, UMAMIT37,
URE, VIK, VSR5, VSR6, VSR7, WAK1, WAK2, WNK4, WR3, WRKY15, WRKY25, WRKY33, WRKY38, WRKY46, WRKY54, WRKY58, WRKY6, WRKY70, XBAT34, XLG2, YLS2, YLS5, YSL3, ZAR1, ZCF37,
ZF1

Collection: Literature
